Organism: Saccharomyces cerevisiae S288C
Source: CYC2008 curated catalogue

Subunits:
1. CBC2
2. LUC7
3. MSL5
4. MUD1
5. MUD2
6. NAM8
7. PRP39
8. PRP40
9. PRP42
10. SMB1
11. SMD1
12. SMD2
13. SMD3
14. SME1
15. SMX2
16. SMX3
17. SNP1
18. SNU56
19. SNU71
20. STO1
21. YHC1

Method: Co-purification
References: PMID 2529976

Complex: commitment complex